# Dopexamine hydrochloride (USAN)
KEGG drug D03892
Also called: Dopacard (TN)

## Properties
  Formula: C22H32N2O2. 2HCl
  Exact mass: 428.1997
  Mol weight: 429.42

## Efficacy
  Cardiotonic, beta-Adrenergic receptor agonist, Dopamine receptor agonist

## Targets
  ADRB2
  DRD

## Pathways of the targets
  cGMP-PKG signaling pathway (hsa04022)
  cAMP signaling pathway (hsa04024)
  Neuroactive ligand-receptor interaction (hsa04080)
  Adrenergic signaling in cardiomyocytes (hsa04261)
  Dopaminergic synapse (hsa04728)

## Class
  Cardiovascular agent
  DG01703  Cardiotonic
  DG01699  Catecholamine cardiotonic
  DG01456  Adrenergic receptor agonist
  DG01455  beta-Adrenergic receptor agonist
  DG01452  beta2-Adrenergic receptor agonist
  DG01951  Catecholamine adrenergic receptor agonist
  Neuropsychiatric agent
  DG01472  Dopamine agonist

## Classification
  Anatomical Therapeutic Chemical (ATC) classification > C CARDIOVASCULAR SYSTEM > C01 CARDIAC THERAPY > C01C CARDIAC STIMULANTS EXCL. CARDIAC GLYCOSIDES > C01CA Adrenergic and dopaminergic agents > C01CA14 Dopexamine
  Drug groups > Cardiovascular agent > DG01703  Cardiotonic > DG01699  Catecholamine cardiotonic > DG00222  Dopexamine
  Drug groups > Cardiovascular agent > DG01456  Adrenergic receptor agonist > DG01455  beta-Adrenergic receptor agonist > DG01452  beta2-Adrenergic receptor agonist > DG00222  Dopexamine
  Drug groups > Cardiovascular agent > DG01951  Catecholamine adrenergic receptor agonist > DG00222  Dopexamine
  Drug groups > Neuropsychiatric agent > DG01472  Dopamine agonist > DG00222  Dopexamine
  Target-based classification of drugs > G Protein-coupled receptors > Rhodopsin family > Adrenaline > ADRB2
  Target-based classification of drugs > G Protein-coupled receptors > Rhodopsin family > Dopamine > DRD

## Comment
  Dopamine derivative
  ATC code: C01CA14
  Chemical structure group: DG00222

## Cross-references
  CAS: 86484-91-5
  PubChem: 17397976
  LigandBox: D03892
  NIKKAJI: J345.188G
